Left side:
- 20-oxo-(5Z,8Z,11Z,14Z)-eicosatetraenoate [20-oxoarachidonate]: CHEBI:76645; formula C20H29O3, charge -1; SMILES O=CCCCC/C=C\C/C=C\C/C=C\C/C=C\CCCC(=O)[O-]
- reduced [NADPH--hemoprotein reductase]: GENERIC:11964; reactive part FMNH2 (CHEBI:57618)
- O2 [dioxygen]: CHEBI:15379; formula O2, charge 0; SMILES O=O
Right side:
- (5Z,8Z,11Z,14Z)-eicosatetraenedioate [(5Z,8Z,11Z,14Z)-icosatetraenedioate]: CHEBI:76647; formula C20H28O4, charge -2; SMILES O=C([O-])CCC/C=C\C/C=C\C/C=C\C/C=C\CCCCC(=O)[O-]
- oxidized [NADPH--hemoprotein reductase]: GENERIC:11965; reactive part FMN (CHEBI:58210)
- H2O [water]: CHEBI:15377; formula H2O, charge 0; SMILES O
- 2 x H(+) [hydron]: CHEBI:15378; formula H, charge 1; SMILES [H+]
Reaction SMILES (left to right): [H]C(=O)CCCC/C=C\C/C=C\C/C=C\C/C=C\CCCC(=O)[O-].CC1=C(C)C=C2C(=C1)NC1=C(NC(=O)NC1=O)N2C[C@H](O)[C@H](O)[C@H](O)COP(=O)([O-])[O-].O=O>>O=C([O-])CCC/C=C\C/C=C\C/C=C\C/C=C\CCCCC(=O)[O-].CC1=C(C)C=C2C(=C1)/N=C1/C(=O)[N-]C(=O)N=C1N2C[C@H](O)[C@H](O)[C@H](O)COP(=O)([O-])[O-].[H]O[H].[H+].[H+]
Status: approved, chemically balanced.

Enzymes curated in Swiss-Prot (1 proteins, 1 organisms):
- Mus musculus (Mouse): Cyp4a12a, Cytochrome P450 4A12A (Q91WL5; physiological direction left-to-right; experimental; PMID:17112342)

Literature: PMID:17112342

These participants make up RHEA:39771: 20-oxo-(5Z,8Z,11Z,14Z)-eicosatetraenoate + reduced [NADPH--hemoprotein reductase] + O2 = (5Z,8Z,11Z,14Z)-eicosatetraenedioate + oxidized [NADPH--hemoprotein reductase] + H2O + 2 H(+)
Specific form of: an omega-oxo fatty acid + reduced [NADPH--hemoprotein reductase] + O2 = a dicarboxylate + oxidized [NADPH--hemoprotein reductase] + H2O + 2 H(+) (RHEA:40127)
